Organism: Novosphingobium aromaticivorans (strain ATCC 700278 / DSM 12444 / CCUG 56034 / CIP 105152 / NBRC 16084 / F199)

Sub-pathway: S-adenosyl-L-methionine from L-methionine
Step 1 of 1: S-adenosylmethionine synthase, gene metK (Saro_0284), UniProt Q2GBP1, EC 2.5.1.6
  L-methionine + ATP + H2O = S-adenosyl-L-methionine + phosphate + diphosphate [RHEA:21080]
  Cofactors: Mg(2+), K(+)
  Location: Cytoplasm
  Evidence for the pathway: by sequence model

Pathway: S-adenosyl-L-methionine biosynthesis (amino-acid biosynthesis) in Novosphingobium aromaticivorans (strain ATCC 700278 / DSM 12444 / CCUG 56034 / CIP 105152 / NBRC 16084 / F199).
